MNXR163263: reaction in the MetaNetX namespace

Reaction: 2-methylpropanoyl-CoA (MNXM1104531) + CO2 (MNXM13) + a reduced ferredoxin [iron-sulfur] cluster (MNXM169) = an oxidized ferredoxin [iron-sulfur] cluster (MNXM178) + CoA (MNXM727276) + 3-methyl-2-oxobutanoate (MNXM732866)
Not balanced or not checked.

The same reaction in each source database:
- BiGG VOR2bE: CO2 CO2 + H+ + Reduced ferredoxin + Isobutyryl-CoA = 3-Methyl-2-oxobutanoate + Coenzyme A + Oxidized ferredoxin
